A KEGG ortholog group

Functional classification
* KEGG Orthology (KO) > Not Included in Pathway or Brite > Unclassified: genetic information processing > Viral proteins

This ortholog is Ascovirus DNA repair exonuclease.
KEGG ortholog K27251
